RPS13: pathway-derived functional interactions
Reactome functional interaction network. Organism: Homo sapiens.

- RPS13 acts on [activation] BMS1, DCAF13, DDX47, DDX49, DDX52, DHX37, EMG1, FBL, IMP3, IMP4, KRR1, MPHOSPH10, NOC4L, NOL6, NOP14, NOP56, NOP58, PDCD11, PWP2, RCL1, RRP36, RRP7A, RRP9, SNU13, TBL3, UTP11, UTP14A, UTP18, UTP20, UTP25, UTP3, UTP6, WDR3, WDR36, WDR46.
- RPS13 acts on [catalysis, same complex, shared input] EEF1A1, EIF2S1, EIF2S2, EIF2S3.
- RPS13 acts on and is acted on by [catalysis, same complex, same reaction, shared input] RPS11, RPS14, RPS15A, RPS16, RPS2, RPS23, RPS24, RPS27, RPS28, RPS3A, RPS5, RPS6, RPS7, RPS8, RPS9.
- RPS13 acts on and is acted on by [catalysis, same complex, shared input] FAU, RPL10, RPL10A, RPL11, RPL12, RPL13, RPL13A, RPL14, RPL15, RPL17, RPL18, RPL18A, RPL19, RPL21, RPL22, RPL23, RPL23A, RPL24, RPL26, RPL27, RPL27A, RPL28, RPL29, RPL3, RPL30, RPL31, RPL32, RPL34, RPL35, RPL35A, RPL36, RPL36A, RPL37, RPL37A, RPL38, RPL39, RPL4, RPL41, RPL5, RPL6, RPL7, RPL7A, RPL8, RPL9, RPLP0, RPLP1, RPLP2, RPS10, RPS12, RPS15, RPS17, RPS18, RPS19, RPS20, RPS21, RPS25, RPS26, RPS27A, RPS29, RPS3, RPS4X, RPS4Y1, RPSA, UBA52.
- RPS13 is acted on by [activation, same complex, shared input] CSNK1D, CSNK1E.
- RPS13 is acted on by [activation, shared input] EIF5.
- RPS13 is acted on by [activation] BUD23, DNAJC3, GRSF1.
- RPS13 is acted on by [catalysis, same complex, shared input] NOB1, SECISBP2.
- RPS13 is acted on by [catalysis] SEC11A, SEC11C, SPCS1, SPCS2, SPCS3.
- RPS13 is functionally linked, without direction, to [same complex, shared input] CASC3, DDOST, EEFSEC, EIF1AX, EIF3A, EIF3B, EIF3C, EIF3D, EIF3E, EIF3F, EIF3G, EIF3H, EIF3I, EIF3J, EIF3K, EIF3L, EIF3M, EIF4A1, EIF4A2, EIF4A3, EIF4B, EIF4E, EIF4G1, EIF4H, EIF5B, ETF1, GSPT1, GSPT2, IMPACT, MAGOH, MAGOHB, NCBP1, NCBP2, PABPC1, PPP2CA, PPP2R1A, PPP2R2A, RBM8A, RNPS1, RPN1, RPN2, SEC61B, SEC61G, SMG1, SMG5, SMG6, SMG7, SMG8, SMG9, SRP14, SRP19, SRP54, SRP68, SRP72, SRP9, SRPRA, SRPRB, SSR1, SSR2, SSR3, SSR4, TRAM1, UPF1, UPF2, UPF3A, UPF3B.
- RPS13 is functionally linked, without direction, to [same complex] BYSL, EIF2AK4, GCN1, LTV1, PNO1, RIOK1, RIOK2, RPP14, RPP21, RPP25, RPP30, RPP38, RPP40, TSR1.
- RPS13 is functionally linked, without direction, to [same reaction] FCF1, FTSJ3, HEATR1, NIP7, NOL11, RPS27L, UTP15, UTP4, WDR43, WDR75.
- RPS13 is functionally linked, without direction, to [shared input] DCP1A, EEF2, PNRC2, RIOK3.